A KEGG ortholog group

## Pathways
RNA degradation (map03018)

## Functional classification
KEGG Orthology (KO) > Brite Hierarchies > Protein families: genetic information processing > Messenger RNA biogenesis
Messenger RNA biogenesis > Eukaryotic type > mRNA degradation factors > 3'-5' decay > Ski complex

The ortholog described above: superkiller protein 8
KEGG ortholog K12601
Symbol: SKI8

## Genes in model organisms
Saccharomyces cerevisiae (budding yeast): SKI8
Schizosaccharomyces pombe (fission yeast): rec14

## Cross-references
COG: COG2319

## References
Brown JT et al. The yeast antiviral proteins Ski2p, Ski3p, and Ski8p exist as a complex in vivo. RNA 6:449-57 (2000) PMID:10744028
